Relations of Homo sapiens LINC01270 in Comparative Toxicogenomics Database, through Pathway Commons

LINC01270 is affected by 2-palmitoylglycerol [PMID 37199045]; N,N-diethyl-m-toluamide [PMID 28991164]; S-(1,2-dichlorovinyl)-L-cysteine [PMID 35811015]; all-trans-retinoic acid [PMID 33167477]; benzo[a]pyrene [PMID 32234424]; cisplatin [PMID 27392435]; fipronil [PMID 28991164]; lipopolysaccharide [PMID 35811015].